SPRR2C (small proline-rich protein 2C (pseudogene))
Signalling relations curated in SPIKE. Organism: Homo sapiens.

Interacts with: USP13 (IP) [PMID 16169070]